OhrR regulon
Paenibacillus sp. JDR-2, RegPrecise 3

Biological process: Peroxide stress response
Effector: tert-Butyl hydroperoxide; Diamide; Cumene hydroperoxide; Hydrogen peroxide
Regulator family: MarR
Regulator locus tag: Pjdr2_1135
Regulog: OhrR - Bacillales
Regulator type: Transcription factor
Regulation mode: repressor
Size: 3 genes in 1 operons
Method: comparative genomics reconstruction; positions are relative to the first gene's start codon

Regulated operons:
- trxB-tpx-ohrR. Site: TAAATTGTTTACAATTAA at -112 (score 6.2). Genes: trxB (Pjdr2_1133): Thioredoxin reductase; tpx (Pjdr2_1134): Thiol peroxidase; ohrR (Pjdr2_1135): Transcriptional regulator of organic hydroperoxide resistance, MarR family.
